Curated chemical-gene interactions, Comparative Toxicogenomics Database (part 22 of 37)
Organism: Homo sapiens

- [Hydralazine co-treated with the compound] results in increased expression of MBOAT7 mRNA (PMID 17183730)
- [NOG protein co-treated with the compound co-treated with dorsomorphin co-treated with 4-(5-benzo(1,3)dioxol-5-yl-4-pyridin-2-yl-1H-imidazol-2-yl)benzamide] results in increased expression of MBP mRNA (PMID 27188386)
- [NOG protein co-treated with the compound co-treated with dorsomorphin co-treated with 4-(5-benzo(1,3)dioxol-5-yl-4-pyridin-2-yl-1H-imidazol-2-yl)benzamide] results in decreased expression of MBTD1 mRNA (PMID 27188386)
- the compound inhibits the reaction [Colforsin results in increased expression of MC2R mRNA] (PMID 20726872)
- [NOG protein co-treated with the compound co-treated with dorsomorphin co-treated with 4-(5-benzo(1,3)dioxol-5-yl-4-pyridin-2-yl-1H-imidazol-2-yl)benzamide] results in increased expression of MCC mRNA (PMID 27188386)
- [NOG protein co-treated with the compound co-treated with dorsomorphin co-treated with 4-(5-benzo(1,3)dioxol-5-yl-4-pyridin-2-yl-1H-imidazol-2-yl)benzamide] results in decreased expression of MCF2L mRNA (PMID 27188386)
- [NOG protein co-treated with the compound co-treated with dorsomorphin co-treated with 4-(5-benzo(1,3)dioxol-5-yl-4-pyridin-2-yl-1H-imidazol-2-yl)benzamide] results in decreased expression of MCM3AP mRNA (PMID 27188386)
- [NOG protein co-treated with the compound co-treated with dorsomorphin co-treated with 4-(5-benzo(1,3)dioxol-5-yl-4-pyridin-2-yl-1H-imidazol-2-yl)benzamide] results in increased expression of MCOLN3 mRNA (PMID 27188386)
- [NOG protein co-treated with the compound co-treated with dorsomorphin co-treated with 4-(5-benzo(1,3)dioxol-5-yl-4-pyridin-2-yl-1H-imidazol-2-yl)benzamide] results in decreased expression of MCPH1 mRNA (PMID 27188386)
- [NOG protein co-treated with the compound co-treated with dorsomorphin co-treated with 4-(5-benzo(1,3)dioxol-5-yl-4-pyridin-2-yl-1H-imidazol-2-yl)benzamide] results in increased expression of MDFIC mRNA (PMID 27188386)
- [NOG protein co-treated with the compound co-treated with dorsomorphin co-treated with 4-(5-benzo(1,3)dioxol-5-yl-4-pyridin-2-yl-1H-imidazol-2-yl)benzamide] results in increased expression of MDGA1 mRNA (PMID 27188386)
- [NOG protein co-treated with the compound co-treated with dorsomorphin co-treated with 4-(5-benzo(1,3)dioxol-5-yl-4-pyridin-2-yl-1H-imidazol-2-yl)benzamide] results in increased expression of MDH1 mRNA (PMID 27188386)
- [NOG protein co-treated with the compound co-treated with dorsomorphin co-treated with 4-(5-benzo(1,3)dioxol-5-yl-4-pyridin-2-yl-1H-imidazol-2-yl)benzamide] results in decreased expression of MDM4 mRNA (PMID 27188386)
- [Hydralazine co-treated with the compound] results in increased expression of MDS2 mRNA (PMID 17183730)
- [NOG protein co-treated with the compound co-treated with dorsomorphin co-treated with 4-(5-benzo(1,3)dioxol-5-yl-4-pyridin-2-yl-1H-imidazol-2-yl)benzamide] results in increased expression of ME1 mRNA (PMID 27188386)
- [Hydralazine co-treated with the compound] results in increased expression of ME2 mRNA (PMID 17183730)
- [NOG protein co-treated with the compound co-treated with dorsomorphin co-treated with 4-(5-benzo(1,3)dioxol-5-yl-4-pyridin-2-yl-1H-imidazol-2-yl)benzamide] results in decreased expression of ME3 mRNA (PMID 27188386)
- [NOG protein co-treated with the compound co-treated with dorsomorphin co-treated with 4-(5-benzo(1,3)dioxol-5-yl-4-pyridin-2-yl-1H-imidazol-2-yl)benzamide] results in decreased expression of MECP2 mRNA (PMID 27188386)
- [NOG protein co-treated with the compound co-treated with dorsomorphin co-treated with 4-(5-benzo(1,3)dioxol-5-yl-4-pyridin-2-yl-1H-imidazol-2-yl)benzamide] results in increased expression of MED13L mRNA (PMID 27188386)
- [NOG protein co-treated with the compound co-treated with dorsomorphin co-treated with 4-(5-benzo(1,3)dioxol-5-yl-4-pyridin-2-yl-1H-imidazol-2-yl)benzamide] results in decreased expression of MED14 mRNA (PMID 27188386)
- [NOG protein co-treated with the compound co-treated with dorsomorphin co-treated with 4-(5-benzo(1,3)dioxol-5-yl-4-pyridin-2-yl-1H-imidazol-2-yl)benzamide] results in decreased expression of MED17 mRNA (PMID 27188386)
- [NOG protein co-treated with the compound co-treated with dorsomorphin co-treated with 4-(5-benzo(1,3)dioxol-5-yl-4-pyridin-2-yl-1H-imidazol-2-yl)benzamide] results in decreased expression of MED6 mRNA (PMID 27188386)
- [Hydralazine co-treated with the compound] results in increased expression of MED8 mRNA (PMID 17183730)
- [NOG protein co-treated with the compound co-treated with dorsomorphin co-treated with 4-(5-benzo(1,3)dioxol-5-yl-4-pyridin-2-yl-1H-imidazol-2-yl)benzamide] results in decreased expression of MEF2A mRNA (PMID 27188386)
- [NOG protein co-treated with the compound co-treated with dorsomorphin co-treated with 4-(5-benzo(1,3)dioxol-5-yl-4-pyridin-2-yl-1H-imidazol-2-yl)benzamide] results in increased expression of MEF2C mRNA (PMID 27188386)
- [NOG protein co-treated with the compound co-treated with dorsomorphin co-treated with 4-(5-benzo(1,3)dioxol-5-yl-4-pyridin-2-yl-1H-imidazol-2-yl)benzamide] results in decreased expression of MEG3 mRNA (PMID 27188386)
- [NOG protein co-treated with the compound co-treated with dorsomorphin co-treated with 4-(5-benzo(1,3)dioxol-5-yl-4-pyridin-2-yl-1H-imidazol-2-yl)benzamide] results in increased expression of MEGF6 mRNA (PMID 27188386)
- [NOG protein co-treated with the compound co-treated with dorsomorphin co-treated with 4-(5-benzo(1,3)dioxol-5-yl-4-pyridin-2-yl-1H-imidazol-2-yl)benzamide] results in increased expression of MEIS2 mRNA (PMID 27188386)
- [NOG protein co-treated with the compound co-treated with dorsomorphin co-treated with 4-(5-benzo(1,3)dioxol-5-yl-4-pyridin-2-yl-1H-imidazol-2-yl)benzamide] results in increased expression of MELTF mRNA (PMID 27188386)
- [NOG protein co-treated with the compound co-treated with dorsomorphin co-treated with 4-(5-benzo(1,3)dioxol-5-yl-4-pyridin-2-yl-1H-imidazol-2-yl)benzamide] results in decreased expression of MELTF-AS1 mRNA (PMID 27188386)
- [NOG protein co-treated with the compound co-treated with dorsomorphin co-treated with 4-(5-benzo(1,3)dioxol-5-yl-4-pyridin-2-yl-1H-imidazol-2-yl)benzamide] results in increased expression of MEOX1 mRNA (PMID 27188386)
- [NOG protein co-treated with the compound co-treated with dorsomorphin co-treated with 4-(5-benzo(1,3)dioxol-5-yl-4-pyridin-2-yl-1H-imidazol-2-yl)benzamide] results in decreased expression of MEPCE mRNA (PMID 27188386)
- [NOG protein co-treated with the compound co-treated with dorsomorphin co-treated with 4-(5-benzo(1,3)dioxol-5-yl-4-pyridin-2-yl-1H-imidazol-2-yl)benzamide] results in increased expression of MET mRNA (PMID 27188386)
- [NOG protein co-treated with the compound co-treated with dorsomorphin co-treated with 4-(5-benzo(1,3)dioxol-5-yl-4-pyridin-2-yl-1H-imidazol-2-yl)benzamide] results in increased expression of METRNL mRNA (PMID 27188386)
- [NOG protein co-treated with the compound co-treated with dorsomorphin co-treated with 4-(5-benzo(1,3)dioxol-5-yl-4-pyridin-2-yl-1H-imidazol-2-yl)benzamide] results in decreased expression of METTL21A mRNA (PMID 27188386)
- [NOG protein co-treated with the compound co-treated with dorsomorphin co-treated with 4-(5-benzo(1,3)dioxol-5-yl-4-pyridin-2-yl-1H-imidazol-2-yl)benzamide] results in decreased expression of METTL22 mRNA (PMID 27188386)
- [Hydralazine co-treated with the compound] results in increased expression of METTL3 mRNA (PMID 17183730)
- [Hydralazine co-treated with the compound] results in increased expression of METTL6 mRNA (PMID 17183730)
- [NOG protein co-treated with the compound co-treated with dorsomorphin co-treated with 4-(5-benzo(1,3)dioxol-5-yl-4-pyridin-2-yl-1H-imidazol-2-yl)benzamide] results in increased expression of METTL8 mRNA (PMID 27188386)
- [NOG protein co-treated with the compound co-treated with dorsomorphin co-treated with 4-(5-benzo(1,3)dioxol-5-yl-4-pyridin-2-yl-1H-imidazol-2-yl)benzamide] results in decreased expression of MEX3A mRNA (PMID 27188386)
- [NOG protein co-treated with the compound co-treated with dorsomorphin co-treated with 4-(5-benzo(1,3)dioxol-5-yl-4-pyridin-2-yl-1H-imidazol-2-yl)benzamide] results in decreased expression of MEX3B mRNA (PMID 27188386)
- [NOG protein co-treated with the compound co-treated with dorsomorphin co-treated with 4-(5-benzo(1,3)dioxol-5-yl-4-pyridin-2-yl-1H-imidazol-2-yl)benzamide] results in decreased expression of MFAP3L mRNA (PMID 27188386)
- [NOG protein co-treated with the compound co-treated with dorsomorphin co-treated with 4-(5-benzo(1,3)dioxol-5-yl-4-pyridin-2-yl-1H-imidazol-2-yl)benzamide] results in decreased expression of MFNG mRNA (PMID 27188386)
- [NOG protein co-treated with the compound co-treated with dorsomorphin co-treated with 4-(5-benzo(1,3)dioxol-5-yl-4-pyridin-2-yl-1H-imidazol-2-yl)benzamide] results in increased expression of MFSD1 mRNA (PMID 27188386)
- [NOG protein co-treated with the compound co-treated with dorsomorphin co-treated with 4-(5-benzo(1,3)dioxol-5-yl-4-pyridin-2-yl-1H-imidazol-2-yl)benzamide] results in increased expression of MFSD6 mRNA (PMID 27188386)
- [NOG protein co-treated with the compound co-treated with dorsomorphin co-treated with 4-(5-benzo(1,3)dioxol-5-yl-4-pyridin-2-yl-1H-imidazol-2-yl)benzamide] results in increased expression of MGARP mRNA (PMID 27188386)
- [Hydralazine co-treated with the compound] results in increased expression of MGAT1 mRNA (PMID 17183730)
- [NOG protein co-treated with the compound co-treated with dorsomorphin co-treated with 4-(5-benzo(1,3)dioxol-5-yl-4-pyridin-2-yl-1H-imidazol-2-yl)benzamide] results in increased expression of MGAT5 mRNA (PMID 27188386)
- [Hydralazine co-treated with the compound] results in increased expression of MGP mRNA (PMID 17183730)
- [NOG protein co-treated with the compound co-treated with dorsomorphin co-treated with 4-(5-benzo(1,3)dioxol-5-yl-4-pyridin-2-yl-1H-imidazol-2-yl)benzamide] results in increased expression of MGST1 mRNA (PMID 27188386)
- [NOG protein co-treated with the compound co-treated with dorsomorphin co-treated with 4-(5-benzo(1,3)dioxol-5-yl-4-pyridin-2-yl-1H-imidazol-2-yl)benzamide] results in increased expression of MIA mRNA (PMID 27188386)
- [NOG protein co-treated with the compound co-treated with dorsomorphin co-treated with 4-(5-benzo(1,3)dioxol-5-yl-4-pyridin-2-yl-1H-imidazol-2-yl)benzamide] results in decreased expression of MIAT mRNA (PMID 27188386)
- [NOG protein co-treated with the compound co-treated with dorsomorphin co-treated with 4-(5-benzo(1,3)dioxol-5-yl-4-pyridin-2-yl-1H-imidazol-2-yl)benzamide] results in decreased expression of MIB2 mRNA (PMID 27188386)
- [NOG protein co-treated with the compound co-treated with dorsomorphin co-treated with 4-(5-benzo(1,3)dioxol-5-yl-4-pyridin-2-yl-1H-imidazol-2-yl)benzamide] results in decreased expression of MICAL1 mRNA (PMID 27188386)
- [NOG protein co-treated with the compound co-treated with dorsomorphin co-treated with 4-(5-benzo(1,3)dioxol-5-yl-4-pyridin-2-yl-1H-imidazol-2-yl)benzamide] results in increased expression of MICAL2 mRNA (PMID 27188386)
- [Hydralazine co-treated with the compound] results in increased expression of MICAL3 mRNA (PMID 17183730)
- [NOG protein co-treated with the compound co-treated with dorsomorphin co-treated with 4-(5-benzo(1,3)dioxol-5-yl-4-pyridin-2-yl-1H-imidazol-2-yl)benzamide] results in increased expression of MICALL1 mRNA (PMID 27188386)
- [NOG protein co-treated with the compound co-treated with dorsomorphin co-treated with 4-(5-benzo(1,3)dioxol-5-yl-4-pyridin-2-yl-1H-imidazol-2-yl)benzamide] results in increased expression of MICB mRNA (PMID 27188386)
- [NOG protein co-treated with the compound co-treated with dorsomorphin co-treated with 4-(5-benzo(1,3)dioxol-5-yl-4-pyridin-2-yl-1H-imidazol-2-yl)benzamide] results in increased expression of MICOS10P1 mRNA (PMID 27188386)
- [Hydralazine co-treated with the compound] results in increased expression of MICOS13 mRNA (PMID 17183730)
- [NOG protein co-treated with the compound co-treated with dorsomorphin co-treated with 4-(5-benzo(1,3)dioxol-5-yl-4-pyridin-2-yl-1H-imidazol-2-yl)benzamide] results in decreased expression of MID1 mRNA (PMID 27188386)
- [NOG protein co-treated with the compound co-treated with dorsomorphin co-treated with 4-(5-benzo(1,3)dioxol-5-yl-4-pyridin-2-yl-1H-imidazol-2-yl)benzamide] results in increased expression of MID1IP1 mRNA (PMID 27188386)
- [NOG protein co-treated with the compound co-treated with dorsomorphin co-treated with 4-(5-benzo(1,3)dioxol-5-yl-4-pyridin-2-yl-1H-imidazol-2-yl)benzamide] results in increased expression of MIDEAS mRNA (PMID 27188386)
- [NOG protein co-treated with the compound co-treated with dorsomorphin co-treated with 4-(5-benzo(1,3)dioxol-5-yl-4-pyridin-2-yl-1H-imidazol-2-yl)benzamide] results in decreased expression of MIDN mRNA (PMID 27188386)
- [NOG protein co-treated with the compound co-treated with dorsomorphin co-treated with 4-(5-benzo(1,3)dioxol-5-yl-4-pyridin-2-yl-1H-imidazol-2-yl)benzamide] results in decreased expression of MIER3 mRNA (PMID 27188386)
- [NOG protein co-treated with the compound co-treated with dorsomorphin co-treated with 4-(5-benzo(1,3)dioxol-5-yl-4-pyridin-2-yl-1H-imidazol-2-yl)benzamide] results in decreased expression of MIGA1 mRNA (PMID 27188386)
- [NOG protein co-treated with the compound co-treated with dorsomorphin co-treated with 4-(5-benzo(1,3)dioxol-5-yl-4-pyridin-2-yl-1H-imidazol-2-yl)benzamide] results in increased expression of MINDY3 mRNA (PMID 27188386)
- [NOG protein co-treated with the compound co-treated with dorsomorphin co-treated with 4-(5-benzo(1,3)dioxol-5-yl-4-pyridin-2-yl-1H-imidazol-2-yl)benzamide] results in increased expression of MIPEP mRNA (PMID 27188386)
- [NOG protein co-treated with the compound co-treated with dorsomorphin co-treated with 4-(5-benzo(1,3)dioxol-5-yl-4-pyridin-2-yl-1H-imidazol-2-yl)benzamide] results in decreased expression of MIR101-1 mRNA (PMID 27188386)
- [NOG protein co-treated with the compound co-treated with dorsomorphin co-treated with 4-(5-benzo(1,3)dioxol-5-yl-4-pyridin-2-yl-1H-imidazol-2-yl)benzamide] results in decreased expression of MIR124-2HG mRNA (PMID 27188386)
- [NOG protein co-treated with the compound co-treated with dorsomorphin co-treated with 4-(5-benzo(1,3)dioxol-5-yl-4-pyridin-2-yl-1H-imidazol-2-yl)benzamide] results in increased expression of MIR21 mRNA (PMID 27188386)
- [NOG protein co-treated with the compound co-treated with dorsomorphin co-treated with 4-(5-benzo(1,3)dioxol-5-yl-4-pyridin-2-yl-1H-imidazol-2-yl)benzamide] results in increased expression of MIR22HG mRNA (PMID 27188386)
- [NOG protein co-treated with the compound co-treated with dorsomorphin co-treated with 4-(5-benzo(1,3)dioxol-5-yl-4-pyridin-2-yl-1H-imidazol-2-yl)benzamide] results in increased expression of MIR30C2 mRNA (PMID 27188386)
- [NOG protein co-treated with the compound co-treated with dorsomorphin co-treated with 4-(5-benzo(1,3)dioxol-5-yl-4-pyridin-2-yl-1H-imidazol-2-yl)benzamide] results in increased expression of MIR503HG mRNA (PMID 27188386)
- [Hydralazine co-treated with the compound] results in increased expression of MIR99AHG mRNA (PMID 17183730)
- [Hydralazine co-treated with the compound] results in increased expression of MIS12 mRNA (PMID 17183730)
- [NOG protein co-treated with the compound co-treated with dorsomorphin co-treated with 4-(5-benzo(1,3)dioxol-5-yl-4-pyridin-2-yl-1H-imidazol-2-yl)benzamide] results in increased expression of MITF mRNA (PMID 27188386)
- [Hydralazine co-treated with the compound] results in increased expression of MKS1 mRNA (PMID 17183730)
- [NOG protein co-treated with the compound co-treated with dorsomorphin co-treated with 4-(5-benzo(1,3)dioxol-5-yl-4-pyridin-2-yl-1H-imidazol-2-yl)benzamide] results in increased expression of MLKL mRNA (PMID 27188386)
- [Hydralazine co-treated with the compound] results in increased expression of MLLT10 mRNA (PMID 17183730)
- [NOG protein co-treated with the compound co-treated with dorsomorphin co-treated with 4-(5-benzo(1,3)dioxol-5-yl-4-pyridin-2-yl-1H-imidazol-2-yl)benzamide] affects the expression of MLLT10 mRNA (PMID 27188386)
- [NOG protein co-treated with the compound co-treated with dorsomorphin co-treated with 4-(5-benzo(1,3)dioxol-5-yl-4-pyridin-2-yl-1H-imidazol-2-yl)benzamide] results in increased expression of MLLT3 mRNA (PMID 27188386)
- [NOG protein co-treated with the compound co-treated with dorsomorphin co-treated with 4-(5-benzo(1,3)dioxol-5-yl-4-pyridin-2-yl-1H-imidazol-2-yl)benzamide] results in decreased expression of MLLT6 mRNA (PMID 27188386)
- [Hydralazine co-treated with the compound] results in increased expression of MMAB mRNA (PMID 17183730)
- [Hydralazine co-treated with the compound] results in increased expression of MME mRNA (PMID 17183730)
- [NOG protein co-treated with the compound co-treated with dorsomorphin co-treated with 4-(5-benzo(1,3)dioxol-5-yl-4-pyridin-2-yl-1H-imidazol-2-yl)benzamide] results in increased expression of MME mRNA (PMID 27188386)
- [Hydralazine co-treated with the compound] results in increased expression of MMP10 mRNA (PMID 17183730)
- [NOG protein co-treated with the compound co-treated with dorsomorphin co-treated with 4-(5-benzo(1,3)dioxol-5-yl-4-pyridin-2-yl-1H-imidazol-2-yl)benzamide] results in increased expression of MMP14 mRNA (PMID 27188386)
- [NOG protein co-treated with the compound co-treated with dorsomorphin co-treated with 4-(5-benzo(1,3)dioxol-5-yl-4-pyridin-2-yl-1H-imidazol-2-yl)benzamide] results in increased expression of MMP2 mRNA (PMID 27188386)
- [Hydralazine co-treated with the compound] results in increased expression of MMP25 mRNA (PMID 17183730)
- [NOG protein co-treated with the compound co-treated with dorsomorphin co-treated with 4-(5-benzo(1,3)dioxol-5-yl-4-pyridin-2-yl-1H-imidazol-2-yl)benzamide] results in increased expression of MMRN1 mRNA (PMID 27188386)
- [NOG protein co-treated with the compound co-treated with dorsomorphin co-treated with 4-(5-benzo(1,3)dioxol-5-yl-4-pyridin-2-yl-1H-imidazol-2-yl)benzamide] results in increased expression of MN1 mRNA (PMID 27188386)
- [NOG protein co-treated with the compound co-treated with dorsomorphin co-treated with 4-(5-benzo(1,3)dioxol-5-yl-4-pyridin-2-yl-1H-imidazol-2-yl)benzamide] results in increased expression of MNS1 mRNA (PMID 27188386)
- [NOG protein co-treated with the compound co-treated with dorsomorphin co-treated with 4-(5-benzo(1,3)dioxol-5-yl-4-pyridin-2-yl-1H-imidazol-2-yl)benzamide] results in increased expression of MNX1 mRNA (PMID 27188386)
- [NOG protein co-treated with the compound co-treated with dorsomorphin co-treated with 4-(5-benzo(1,3)dioxol-5-yl-4-pyridin-2-yl-1H-imidazol-2-yl)benzamide] results in increased expression of MOCOS mRNA (PMID 27188386)
- [NOG protein co-treated with the compound co-treated with dorsomorphin co-treated with 4-(5-benzo(1,3)dioxol-5-yl-4-pyridin-2-yl-1H-imidazol-2-yl)benzamide] results in increased expression of MORC4 mRNA (PMID 27188386)
- [NOG protein co-treated with the compound co-treated with dorsomorphin co-treated with 4-(5-benzo(1,3)dioxol-5-yl-4-pyridin-2-yl-1H-imidazol-2-yl)benzamide] results in decreased expression of MORF4L2-AS1 mRNA (PMID 27188386)
- [NOG protein co-treated with the compound co-treated with dorsomorphin co-treated with 4-(5-benzo(1,3)dioxol-5-yl-4-pyridin-2-yl-1H-imidazol-2-yl)benzamide] results in increased expression of MORN3 mRNA (PMID 27188386)
- [NOG protein co-treated with the compound co-treated with dorsomorphin co-treated with 4-(5-benzo(1,3)dioxol-5-yl-4-pyridin-2-yl-1H-imidazol-2-yl)benzamide] results in decreased expression of MORN4 mRNA (PMID 27188386)
- [NOG protein co-treated with the compound co-treated with dorsomorphin co-treated with 4-(5-benzo(1,3)dioxol-5-yl-4-pyridin-2-yl-1H-imidazol-2-yl)benzamide] results in decreased expression of MOSMO mRNA (PMID 27188386)
- [NOG protein co-treated with the compound co-treated with dorsomorphin co-treated with 4-(5-benzo(1,3)dioxol-5-yl-4-pyridin-2-yl-1H-imidazol-2-yl)benzamide] results in decreased expression of MOV10 mRNA (PMID 27188386)
- [NOG protein co-treated with the compound co-treated with dorsomorphin co-treated with 4-(5-benzo(1,3)dioxol-5-yl-4-pyridin-2-yl-1H-imidazol-2-yl)benzamide] results in increased expression of MOXD1 mRNA (PMID 27188386)
- [NOG protein co-treated with the compound co-treated with dorsomorphin co-treated with 4-(5-benzo(1,3)dioxol-5-yl-4-pyridin-2-yl-1H-imidazol-2-yl)benzamide] results in increased expression of MPC1 mRNA (PMID 27188386)
- [NOG protein co-treated with the compound co-treated with dorsomorphin co-treated with 4-(5-benzo(1,3)dioxol-5-yl-4-pyridin-2-yl-1H-imidazol-2-yl)benzamide] results in decreased expression of MPHOSPH9 mRNA (PMID 27188386)
- [NOG protein co-treated with the compound co-treated with dorsomorphin co-treated with 4-(5-benzo(1,3)dioxol-5-yl-4-pyridin-2-yl-1H-imidazol-2-yl)benzamide] results in increased expression of MPP1 mRNA (PMID 27188386)
- [NOG protein co-treated with the compound co-treated with dorsomorphin co-treated with 4-(5-benzo(1,3)dioxol-5-yl-4-pyridin-2-yl-1H-imidazol-2-yl)benzamide] results in increased expression of MPRIP mRNA (PMID 27188386)
- [Hydralazine co-treated with the compound] results in increased expression of MPST mRNA (PMID 17183730)
- [NOG protein co-treated with the compound co-treated with dorsomorphin co-treated with 4-(5-benzo(1,3)dioxol-5-yl-4-pyridin-2-yl-1H-imidazol-2-yl)benzamide] results in increased expression of MPZ mRNA (PMID 27188386)
- [NOG protein co-treated with the compound co-treated with dorsomorphin co-treated with 4-(5-benzo(1,3)dioxol-5-yl-4-pyridin-2-yl-1H-imidazol-2-yl)benzamide] results in increased expression of MPZL1 mRNA (PMID 27188386)
- [NOG protein co-treated with the compound co-treated with dorsomorphin co-treated with 4-(5-benzo(1,3)dioxol-5-yl-4-pyridin-2-yl-1H-imidazol-2-yl)benzamide] results in increased expression of MPZL3 mRNA (PMID 27188386)
- [NOG protein co-treated with the compound co-treated with dorsomorphin co-treated with 4-(5-benzo(1,3)dioxol-5-yl-4-pyridin-2-yl-1H-imidazol-2-yl)benzamide] results in increased expression of MRGPRF mRNA (PMID 27188386)
- [Hydralazine co-treated with the compound] results in increased expression of MRNIP mRNA (PMID 17183730)
- [NOG protein co-treated with the compound co-treated with dorsomorphin co-treated with 4-(5-benzo(1,3)dioxol-5-yl-4-pyridin-2-yl-1H-imidazol-2-yl)benzamide] results in increased expression of MRO mRNA (PMID 27188386)
- [Hydralazine co-treated with the compound] results in increased expression of MRPL11 mRNA (PMID 17183730)
- [NOG protein co-treated with the compound co-treated with dorsomorphin co-treated with 4-(5-benzo(1,3)dioxol-5-yl-4-pyridin-2-yl-1H-imidazol-2-yl)benzamide] results in increased expression of MRPL15 mRNA (PMID 27188386)
- [Hydralazine co-treated with the compound] results in increased expression of MRPL39 mRNA (PMID 17183730)
- [NOG protein co-treated with the compound co-treated with dorsomorphin co-treated with 4-(5-benzo(1,3)dioxol-5-yl-4-pyridin-2-yl-1H-imidazol-2-yl)benzamide] results in increased expression of MRPL40 mRNA (PMID 27188386)
- [Hydralazine co-treated with the compound] results in increased expression of MRPL45 mRNA (PMID 17183730)
- [NOG protein co-treated with the compound co-treated with dorsomorphin co-treated with 4-(5-benzo(1,3)dioxol-5-yl-4-pyridin-2-yl-1H-imidazol-2-yl)benzamide] results in decreased expression of MRPL50 mRNA (PMID 27188386)
- [Hydralazine co-treated with the compound] results in increased expression of MRPL53 mRNA (PMID 17183730)
- [Hydralazine co-treated with the compound] results in increased expression of MRPS12 mRNA (PMID 17183730)
- [Hydralazine co-treated with the compound] results in increased expression of MRPS18A mRNA (PMID 17183730)
- [Hydralazine co-treated with the compound] results in increased expression of MRPS24 mRNA (PMID 17183730)
- [Hydralazine co-treated with the compound] results in increased expression of MRPS5 mRNA (PMID 17183730)
- [Hydralazine co-treated with the compound] results in increased expression of MRRF mRNA (PMID 17183730)
- [NOG protein co-treated with the compound co-treated with dorsomorphin co-treated with 4-(5-benzo(1,3)dioxol-5-yl-4-pyridin-2-yl-1H-imidazol-2-yl)benzamide] results in increased expression of MRRF mRNA (PMID 27188386)
- [NOG protein co-treated with the compound co-treated with dorsomorphin co-treated with 4-(5-benzo(1,3)dioxol-5-yl-4-pyridin-2-yl-1H-imidazol-2-yl)benzamide] results in increased expression of MRS2 mRNA (PMID 27188386)
- [NOG protein co-treated with the compound co-treated with dorsomorphin co-treated with 4-(5-benzo(1,3)dioxol-5-yl-4-pyridin-2-yl-1H-imidazol-2-yl)benzamide] results in decreased expression of MRTFA mRNA (PMID 27188386)
- [NOG protein co-treated with the compound co-treated with dorsomorphin co-treated with 4-(5-benzo(1,3)dioxol-5-yl-4-pyridin-2-yl-1H-imidazol-2-yl)benzamide] results in decreased expression of MSANTD4 mRNA (PMID 27188386)
- [NOG protein co-treated with the compound co-treated with dorsomorphin co-treated with 4-(5-benzo(1,3)dioxol-5-yl-4-pyridin-2-yl-1H-imidazol-2-yl)benzamide] results in decreased expression of MSI2 mRNA (PMID 27188386)
- [NOG protein co-treated with the compound co-treated with dorsomorphin co-treated with 4-(5-benzo(1,3)dioxol-5-yl-4-pyridin-2-yl-1H-imidazol-2-yl)benzamide] results in decreased expression of MSL1 mRNA (PMID 27188386)
- [NOG protein co-treated with the compound co-treated with dorsomorphin co-treated with 4-(5-benzo(1,3)dioxol-5-yl-4-pyridin-2-yl-1H-imidazol-2-yl)benzamide] results in decreased expression of MSL3 mRNA (PMID 27188386)
- [NOG protein co-treated with the compound co-treated with dorsomorphin co-treated with 4-(5-benzo(1,3)dioxol-5-yl-4-pyridin-2-yl-1H-imidazol-2-yl)benzamide] results in decreased expression of MSRB2 mRNA (PMID 27188386)
- [NOG protein co-treated with the compound co-treated with dorsomorphin co-treated with 4-(5-benzo(1,3)dioxol-5-yl-4-pyridin-2-yl-1H-imidazol-2-yl)benzamide] results in decreased expression of MSS51 mRNA (PMID 27188386)
- [NOG protein co-treated with the compound co-treated with dorsomorphin co-treated with 4-(5-benzo(1,3)dioxol-5-yl-4-pyridin-2-yl-1H-imidazol-2-yl)benzamide] results in increased expression of MSX1 mRNA (PMID 27188386)
- [NOG protein co-treated with the compound co-treated with dorsomorphin co-treated with 4-(5-benzo(1,3)dioxol-5-yl-4-pyridin-2-yl-1H-imidazol-2-yl)benzamide] results in increased expression of MSX2 mRNA (PMID 27188386)
- [NOG protein co-treated with the compound co-treated with dorsomorphin co-treated with 4-(5-benzo(1,3)dioxol-5-yl-4-pyridin-2-yl-1H-imidazol-2-yl)benzamide] results in increased expression of MT1E mRNA (PMID 27188386)
- [NOG protein co-treated with the compound co-treated with dorsomorphin co-treated with 4-(5-benzo(1,3)dioxol-5-yl-4-pyridin-2-yl-1H-imidazol-2-yl)benzamide] results in increased expression of MT1F mRNA (PMID 27188386)
- [NOG protein co-treated with the compound co-treated with dorsomorphin co-treated with 4-(5-benzo(1,3)dioxol-5-yl-4-pyridin-2-yl-1H-imidazol-2-yl)benzamide] results in increased expression of MT1G mRNA (PMID 27188386)
- [NOG protein co-treated with the compound co-treated with dorsomorphin co-treated with 4-(5-benzo(1,3)dioxol-5-yl-4-pyridin-2-yl-1H-imidazol-2-yl)benzamide] results in increased expression of MT1H mRNA (PMID 27188386)
- [NOG protein co-treated with the compound co-treated with dorsomorphin co-treated with 4-(5-benzo(1,3)dioxol-5-yl-4-pyridin-2-yl-1H-imidazol-2-yl)benzamide] results in increased expression of MT1HL1 mRNA (PMID 27188386)
- [NOG protein co-treated with the compound co-treated with dorsomorphin co-treated with 4-(5-benzo(1,3)dioxol-5-yl-4-pyridin-2-yl-1H-imidazol-2-yl)benzamide] results in increased expression of MT1X mRNA (PMID 27188386)
- [NOG protein co-treated with the compound co-treated with dorsomorphin co-treated with 4-(5-benzo(1,3)dioxol-5-yl-4-pyridin-2-yl-1H-imidazol-2-yl)benzamide] results in increased expression of MT2A mRNA (PMID 27188386)
- [Hydralazine co-treated with the compound] results in increased expression of MTA3 mRNA (PMID 17183730)
- [NOG protein co-treated with the compound co-treated with dorsomorphin co-treated with 4-(5-benzo(1,3)dioxol-5-yl-4-pyridin-2-yl-1H-imidazol-2-yl)benzamide] results in decreased expression of MTA3 mRNA (PMID 27188386)
- [NOG protein co-treated with the compound co-treated with dorsomorphin co-treated with 4-(5-benzo(1,3)dioxol-5-yl-4-pyridin-2-yl-1H-imidazol-2-yl)benzamide] results in increased expression of MTAP mRNA (PMID 27188386)
- [NOG protein co-treated with the compound co-treated with dorsomorphin co-treated with 4-(5-benzo(1,3)dioxol-5-yl-4-pyridin-2-yl-1H-imidazol-2-yl)benzamide] results in increased expression of MTARC1 mRNA (PMID 27188386)
- [NOG protein co-treated with the compound co-treated with dorsomorphin co-treated with 4-(5-benzo(1,3)dioxol-5-yl-4-pyridin-2-yl-1H-imidazol-2-yl)benzamide] results in decreased expression of MTBP mRNA (PMID 27188386)
- [NOG protein co-treated with the compound co-treated with dorsomorphin co-treated with 4-(5-benzo(1,3)dioxol-5-yl-4-pyridin-2-yl-1H-imidazol-2-yl)benzamide] results in increased expression of MTCL3 mRNA (PMID 27188386)
- [NOG protein co-treated with the compound co-treated with dorsomorphin co-treated with 4-(5-benzo(1,3)dioxol-5-yl-4-pyridin-2-yl-1H-imidazol-2-yl)benzamide] results in increased expression of MTDH mRNA (PMID 27188386)
- [NOG protein co-treated with the compound co-treated with dorsomorphin co-treated with 4-(5-benzo(1,3)dioxol-5-yl-4-pyridin-2-yl-1H-imidazol-2-yl)benzamide] results in decreased expression of MTERF2 mRNA (PMID 27188386)

Compound: Valproic Acid (MeSH D014635)
